Possible Homo sapiens genes, matched automatically to the figure's text: CCT7, NDUFA13, AFP

Caption: Graphical representation of the diagnostic sensitivity of CCT7 and AFP in HCC patients from TCGA. CCT7 exhibited significantly greater diagnostic value than AFP. CCT7 functions as an oncogene that promotes HCC tumorigenesis and progression through the spliceosome signaling pathway.
Paper: Overexpression of chaperonin containing TCP1 subunit 7 has diagnostic and prognostic value for hepatocellular carcinoma. Xinghua Huang, et al. Aging (Albany NY). 2022 Jan 31;14(2):747-769. PMC8833116, F10
Pathway figure: Overexpression of chaperonin containing TCP1 subunit 7 has diagnostic and prognostic value for hepatocellular carcinoma
